HCV Infected Cellular Distribution of PIPs, Binding Proteins
Phosphoinositides in the Hepatitis C Virus Life Cycle. Bryan Bishé, et al. Viruses. 2012 Oct;4(10):2340-2358. PMC3497055, Figure 3

HCV Infected Cellular Distribution of PIPs, Binding Proteins. Diagram of HCV-infected cell showing enrichment of PI4P at the ER and membranous web, with model of potential HCV assembly pathway in conjunction with lipid droplets (LDs) and ApoB precursor lipoprotein []. HCV RNA is produced in replication complexes at membranous web structures juxtaposed to ER, and in close association with LDs. Viral assembly site is unknown, but viral particles may associate with ApoB precursor lipoproteins. Infectious viral particles are then likely trafficked through the Golgi and released at the PM. PIP associated proteins known to affect the HCV lifecycle are highlighted. Akt pathway-PI3K (green text). Replication-PI4KIIIα (blue text). Secretion-PI4KIIIβ, OSBP, CERT, GOLPH3 (red text).
